Reaction: formaldehyde (MNXM1364673) + NAD(P) (MNXM137) + 3-methylxanthine (MNXM1890) + H2O (WATER) = NAD(P)H (MNXM162231) + theophylline (MNXM2291) + O2 (MNXM735438)
Not balanced or not checked.
Compounds:
- formaldehyde (MNXM1364673; chebi:16842), CH2O, charge 0, SMILES [H]C([H])=O
- NAD(P) (MNXM137; metacycM:NAD-P-OR-NOP), C21H25N7O14P2*, charge -1, SMILES [*]O[C@@H]1[C@H](O)[C@@H](COP(=O)([O-])OP(=O)([O-])OC[C@H]2O[C@@H]([N+]3=CC=CC(C(N)=O)=C3)[C@H](O)[C@@H]2O)O[C@H]1N1C=NC2=C(N)N=CN=C21
- 3-methylxanthine (MNXM1890; chebi:62208), C6H6N4O2, charge 0, SMILES CN1C(=O)NC(=O)C2=C1N=CN2
- H2O (WATER; mnx:WATER), H2O, charge 0, SMILES [H]O[H]
- NAD(P)H (MNXM162231; metacycM:NADH-P-OR-NOP), C21H26N7O14P2*, charge -2, SMILES [*]O[C@@H]1[C@H](O)[C@@H](COP(=O)([O-])OP(=O)([O-])OC[C@H]2O[C@@H](N3C=CCC(C(N)=O)=C3)[C@H](O)[C@@H]2O)O[C@H]1N1C=NC2=C1N=CN=C2N
- theophylline (MNXM2291; chebi:28177), C7H8N4O2, charge 0, SMILES CN1C(=O)C2=C(N=CN2)N(C)C1=O
- O2 (MNXM735438; chebi:15379), O2, charge 0, SMILES O=O

The same reaction in each source database:
- MetaCyc: theophylline + NAD(P)H + dioxygen + H+ => 3-methylxanthine + NAD(P)+ + formaldehyde + H2O
- ModelSEED: O2 + H+ + Theophylline + NADH-P-OR-NOP = H2O + Formaldehyde + 3-Methylxanthine + NAD-P-OR-NOP

Names: theophylline N3-demethylase; methylxanthine N(1)-demethylase
EC numbers: 1.14.13.178 (methylxanthine N(1)-demethylase)
Source identifiers: MetaCyc RXN-13108, ModelSEED rxn44199
MetaNetX MNXR117910
